RAB1A: pathway-derived functional interactions
Reactome functional interaction network. Organism: Homo sapiens.

RAB1A is acted on by [activation, catalysis] CCNB1, CDK1.
RAB1A is acted on by [catalysis, same complex, shared input] TRAPPC1, TRAPPC10, TRAPPC2L, TRAPPC3, TRAPPC4, TRAPPC5, TRAPPC6A, TRAPPC6B, TRAPPC9.
RAB1A is acted on by [catalysis] CCNB2, CSNK1D, TRAPPC11, TRAPPC12, TRAPPC13, TRAPPC8.
RAB1A is functionally linked, without direction, to [same complex, same reaction] TRAPPC2B.
RAB1A is functionally linked, without direction, to [same complex, shared input] AREG, CD59, CHM, CHML, CNIH1, CNIH2, CNIH3, COL7A1, CTSC, CTSZ, F5, F8, FOLR1, GOLGA2, GORASP1, GOSR2, GRIA1, LMAN1, MCFD2, PLK1, RABGGTA, RABGGTB, SEC13, SEC22B, SEC23A, SEC23IP, SEC24A, SEC24B, SEC24C, SEC24D, SEC31A, SERPINA1, STX5, TGFA, TMED10, TMED2, USO1.
RAB1A is functionally linked, without direction, to [same complex] GDI1, GDI2.
RAB1A is functionally linked, without direction, to [same reaction] BLZF1, GORASP2, RAB2A.